Organism: Mus musculus
Source: PhosphoSitePlus regulatory sites

Modified sites with a known effect (3):
- S38 phosphorylation: KDKAKRVsRNKSEKK | domain HLH | function: protein degradation; intracellular localization | process: transcription, inhibited | other binding: DNA (disrupted) | note: inhibits transcription | PMID 19414601
- S42 phosphorylation: KRVSRNKsEKKRRDQ | domain HLH | function: protein degradation; intracellular localization | process: transcription, inhibited | other binding: DNA (disrupted) | note: inhibits transcription | PMID 19414601
- S845 phosphorylation: LPRHRTDsLTDPSKV | function: molecular association, regulation; intracellular localization | process: transcription, induced | note: S845 mice have altered circadian gene expression  in  peripheral  tissues; regulates nuclear translocation  via  binding to 14-3-3 | PMID 29588368

Protein: Clock (clock circadian regulator)
Protein type: ACETYLTRANSFERASE; Acetyltransferase; DNA-binding; EC 2.3.1.48; Transcription factor
UniProt: O08785
